BLACAT1 (Homo sapiens): relations recorded in Comparative Toxicogenomics Database

BLACAT1 is affected by Aflatoxin B2 alpha [PMID 30157460]; BKM120 [PMID 36139627]; aflatoxin B1 [PMID 30157460]; aristolochic acid A [PMID 33212167]; benzo[e]pyrene [PMID 30157460]; bisphenol A [PMID 31715268]; dimethylarsinous acid [PMID 23487506]; methapyrilene [PMID 30157460]; methylarsonous acid [PMID 23487506]; p-chloromercuribenzoic acid [PMID 26272509]; phenylmercury acetate [PMID 26272509]; propofol [PMID 35238236]; sotorasib [PMID 36139627]; trametinib [PMID 36139627]; trichostatin A [PMID 26272509]; valproic acid [PMID 26272509, 28001369].